RPS8: innate immunity interactions
Curated in InnateDB. Organism: Homo sapiens.

EED physically associates with RPS8 (physical association). anti bait coimmunoprecipitation, epithelial cell, prostate gland, PMID 24457600
RNF2 (RING1B) physically associates with RPS8 (physical association). anti bait coimmunoprecipitation, epithelial cell, prostate gland, PMID 24457600